MNXR113343: ATP:UDP-N-acetyl-D-glucosamine 3'-phosphotransferase

Reaction: UDP-N-acetyl-alpha-D-glucosamine + ATP = H(+) + UDP-N-acetyl-alpha-D-glucosamine 3'-phosphate + ADP
Mass and charge balanced.
EC numbers: 2.7.1.176 (UDP-N-acetylglucosamine kinase)

The same reaction in each source database:
- KEGG R09946 (ATP:UDP-N-acetyl-D-glucosamine 3'-phosphotransferase): ATP + UDP-N-acetyl-alpha-D-glucosamine <=> ADP + UDP-N-acetyl-alpha-D-glucosamine 3'-phosphate
- MetaCyc RXN-12979: ATP + UDP-N-acetyl-alpha-D-glucosamine => ADP + UDP-N-acetyl-alpha-D-glucosamine 3'-phosphate + H+
- Rhea 32671: UDP-N-acetyl-alpha-D-glucosamine + ATP = UDP-N-acetyl-alpha-D-glucosamine 3'-phosphate + ADP + H(+)
- ModelSEED rxn16793 (ATP:UDP-N-acetyl-D-glucosamine 3'-phosphotransferase; R09946; UDP-N-acetylglucosamine kinase): ATP + UDP-N-acetylglucosamine = ADP + H+ + UDP-N-acetyl-D-glucosamine 3'-phosphate
